Dichlorvos (part 1 of 2)
Rattus norvegicus, Comparative Toxicogenomics Database, MeSH D004006

Dichlorvos results in increased expression of mRNA:
- Akr7a3, Aldh1a1, Anxa2, Btg2, Cdkn1a, Ces2, Mgmt, Tap1 (PMID 21813463)
- Atm, Cdc25a, Chek2, Prkdc, Tp53 (PMID 24369695)
- Cybb, Il1b, Il6, Itgam, Tnf (PMID 21964614)
- Casp1 (PMID 23053939)
- Casp3 (PMID 19815060)
- Gck (PMID 16153661)
- Nos2 (PMID 22817663)
- Rela (PMID 39733793)

Dichlorvos results in decreased activity of protein:
- Cat, Gsr (PMID 20302853)
- Maoa, Maob (PMID 12018584)
- Ache (PMID 119426)
- Apeh (PMID 19379766)
- Bche (PMID 1276991)
- Drd2 (PMID 12186780)
- Gck (PMID 16153661)
- Hk1 (PMID 10544956)
- Hmgcr (PMID 39733793)
- Lpl (PMID 3196159)
- Pnpla6 (PMID 10776595)
- Pon1 (PMID 29098328)
- Sod2 (PMID 17850875)
- Ugp2 (PMID 222008)

Dichlorvos results in increased expression of protein:
- Atm, Cdc25a, Cdkn1a, Chek2, Prkdc, Tp53 (PMID 24369695)
- Cybb, Il1b, Il6, Itgam, Tnf (PMID 21964614)
- Bax, Nos2 (PMID 22817663)
- Tat (PMID 7761789)

Dichlorvos results in increased activity of protein:
- Casp3, Casp9 (PMID 16973328)
- Dbh, Th (PMID 12186780)
- Gys2, Pygl (PMID 222008)
- Cat (PMID 1587340)
- Chat (PMID 17722737)
- Gpt (PMID 39733793)
- Gsr (PMID 25895260)
- Hdc (PMID 119426)
- Parp1 (PMID 24231740)
- Pygb (PMID 10544956)

Dichlorvos results in decreased expression of protein:
- Chrm1, Chrm2, Chrm3 (PMID 19100812)
- Alb (PMID 39733793)
- Gsr (PMID 18539328)
- Ifng (PMID 19145326)

Dichlorvos results in decreased expression of mRNA:
- Gabrd, Nefl (PMID 19146868)
- Casp3 (PMID 19815060)
- Il10 (PMID 39733793)
- Tp53 (PMID 23053939)

Dichlorvos affects the localization of protein:
- Aifm1 (PMID 24231740)
- Cycs (PMID 17850875)
- Snca (PMID 21073741)

Dichlorvos results in increased secretion of protein modified form:
- App (PMID 7605915)
- Pomc (PMID 6245657)

Dichlorvos results in increased cleavage of protein:
- Casp3 (PMID 24369695)
- Parp1 (PMID 24231740)

Dichlorvos results in increased secretion of protein:
- Il1b, Tnf (PMID 22817663)

Dichlorvos results in increased phosphorylation of protein:
- Map2, Tubb5 (PMID 11282359)

Dichlorvos results in decreased phosphorylation of protein:
- Creb1 (PMID 19100812)

Dichlorvos affects the expression of protein modified form:
- Nceh1 (PMID 6245657)

Dichlorvos affects the expression of mRNA:
- Nefh (PMID 22954530)

Interactions in context:
- 1,4-bis(4-hydroxyiminomethylpyridinium)butane dibromide inhibits the reaction [Dichlorvos results in decreased activity of ACHE protein] (PMID 23220589)
- 1-(4-hydroxyiminomethylpyridinium)-3-(carbamoylpyridinium) propane dibromide inhibits the reaction [Dichlorvos results in decreased activity of ACHE protein] (PMID 23220589)
- 1-(4-hydroxyiminomethylpyridinium)-4-(4-carbamoylpyridinium)butane inhibits the reaction [Dichlorvos results in decreased activity of ACHE protein] (PMID 23220589)
- ACHE protein results in decreased susceptibility to Dichlorvos (PMID 8359835)
- [Dichlorvos co-treated with Monocrotophos] results in increased activity of ACHE protein (PMID 20026515)
- Dichlorvos inhibits the reaction [sodium arsenite results in increased activity of ACHE protein] (PMID 25895260)
- [Monocrotophos co-treated with Dichlorvos] results in decreased activity of ACHE protein (PMID 21349312)
- Obidoxime Chloride inhibits the reaction [Dichlorvos results in decreased activity of ACHE protein] (PMID 23220589)
- PON1 protein inhibits the reaction [Dichlorvos results in decreased activity of ACHE protein] (PMID 20412842)
- [pralidoxime co-treated with Atropine] inhibits the reaction [Dichlorvos results in decreased activity of ACHE protein] (PMID 22783142)
- pralidoxime promotes the reaction [[Atropine co-treated with Curcumin] inhibits the reaction [Dichlorvos results in decreased activity of ACHE protein]] (PMID 22783142)
- [sodium arsenite co-treated with Dichlorvos co-treated with Monocrotophos] results in decreased activity of ACHE protein (PMID 21349312)
- [sodium arsenite co-treated with Dichlorvos] results in decreased activity of ACHE protein (PMID 21349312)
- Trimedoxime inhibits the reaction [Dichlorvos results in decreased activity of ACHE protein] (PMID 23220589)
- N-(oxo-5,6-dihydrophenanthridin-2-yl)-N,N-dimethylacetamide hydrochloride inhibits the reaction [Dichlorvos affects the localization of AIFM1 protein] (PMID 24231740)
- Atropine inhibits the reaction [Dichlorvos results in decreased expression of ALB protein] (PMID 39733793)
- Hesperidin inhibits the reaction [Dichlorvos results in decreased expression of ALB protein] (PMID 39733793)
- TEMPOL-H inhibits the reaction [Dichlorvos results in increased expression of ATM mRNA] (PMID 24369695)
- diacetylmonoxime inhibits the reaction [Dichlorvos results in decreased activity of BCHE protein] (PMID 1276991)
- Magnesium Sulfate promotes the reaction [Dichlorvos results in decreased activity of BCHE protein] (PMID 19504058)
- Atropine inhibits the reaction [Dichlorvos results in increased expression of CASP3 mRNA] (PMID 39733793)
- Dichlorvos results in increased cleavage of and results in increased activity of CASP3 protein (PMID 17850875)
- Hesperidin inhibits the reaction [Dichlorvos results in increased expression of CASP3 mRNA] (PMID 39733793)
- mitoquinone inhibits the reaction [Dichlorvos results in increased activity of CASP3 protein] (PMID 21784090)
- TEMPOL-H inhibits the reaction [Dichlorvos results in increased cleavage of CASP3 protein] (PMID 24369695)
- [Vitamin E co-treated with Ascorbic Acid] inhibits the reaction [Dichlorvos results in increased activity of CASP3 protein] (PMID 16973328)
- [Vitamin E co-treated with Ascorbic Acid] inhibits the reaction [Dichlorvos results in increased activity of CASP9 protein] (PMID 16973328)
- Acetylcysteine inhibits the reaction [Dichlorvos results in decreased activity of CAT protein] (PMID 29143438)
- coenzyme Q10 inhibits the reaction [Dichlorvos results in decreased activity of CAT protein] (PMID 29143438)
- Hesperidin inhibits the reaction [Dichlorvos results in decreased activity of CAT protein] (PMID 39733793)
- [Hexachlorocyclohexane co-treated with Dichlorvos co-treated with Plant Extracts] results in decreased activity of CAT protein (PMID 22224058)
- [Hexachlorocyclohexane co-treated with Dichlorvos] results in decreased activity of CAT protein (PMID 22224058)
- [Phorate co-treated with acephate co-treated with Dichlorvos co-treated with Dimethoate] results in decreased activity of CAT protein (PMID 22034174)
- TEMPOL-H inhibits the reaction [Dichlorvos results in increased expression of CDC25A mRNA] (PMID 24369695)
- TEMPOL-H inhibits the reaction [Dichlorvos results in increased expression of CDC25A protein] (PMID 24369695)
- TEMPOL-H inhibits the reaction [Dichlorvos results in increased expression of CDKN1A mRNA] (PMID 24369695)
- TEMPOL-H inhibits the reaction [Dichlorvos results in increased expression of CDKN1A protein] (PMID 24369695)
- TEMPOL-H inhibits the reaction [Dichlorvos results in increased expression of CHEK2 mRNA] (PMID 24369695)
- TEMPOL-H inhibits the reaction [Dichlorvos results in increased expression of CHEK2 protein] (PMID 24369695)
- mitoquinone inhibits the reaction [Dichlorvos affects the localization of CYCS protein] (PMID 21784090)
- Nimodipine inhibits the reaction [Dichlorvos results in increased activity of DBH protein] (PMID 12186780)
- Nimodipine inhibits the reaction [Dichlorvos results in decreased activity of DRD2 protein] (PMID 12186780)
- Atropine inhibits the reaction [Dichlorvos results in increased activity of GPT protein] (PMID 39733793)
- Hesperidin inhibits the reaction [Dichlorvos results in increased activity of GPT protein] (PMID 39733793)
- Dichlorvos inhibits the reaction [sodium arsenite results in increased activity of GSR protein] (PMID 25895260)
- [Hexachlorocyclohexane co-treated with Dichlorvos co-treated with Plant Extracts] results in decreased activity of GSR protein (PMID 22224058)
- [Hexachlorocyclohexane co-treated with Dichlorvos] results in decreased activity of GSR protein (PMID 22224058)
- Plant Extracts inhibits the reaction [Dichlorvos results in decreased activity of GSR protein] (PMID 22224058)
- sodium arsenite inhibits the reaction [Dichlorvos results in increased activity of GSR protein] (PMID 25895260)
- Atropine inhibits the reaction [Dichlorvos results in decreased activity of HMGCR protein] (PMID 39733793)
- Hesperidin inhibits the reaction [Dichlorvos results in decreased activity of HMGCR protein] (PMID 39733793)
- [Dichlorvos co-treated with cyfluthrin co-treated with Xylenes co-treated with Kerosene] affects the expression of IFNG protein (PMID 12838427)
- Atropine inhibits the reaction [Dichlorvos results in decreased expression of IL10 mRNA] (PMID 39733793)
- Hesperidin inhibits the reaction [Dichlorvos results in decreased expression of IL10 mRNA] (PMID 39733793)
- INS1 protein inhibits the reaction [Dichlorvos results in increased abundance of Glucose] (PMID 222008)
- TEMPOL-H inhibits the reaction [Dichlorvos results in increased expression of ITGAM protein] (PMID 24369695)
- Nimodipine inhibits the reaction [Dichlorvos results in increased phosphorylation of MAP2 protein] (PMID 16635102)
- TEMPOL-H inhibits the reaction [Dichlorvos results in increased expression of NOS2 mRNA] (PMID 24369695)
- TEMPOL-H inhibits the reaction [Dichlorvos results in increased expression of NOS2 protein] (PMID 24369695)
- N-(oxo-5,6-dihydrophenanthridin-2-yl)-N,N-dimethylacetamide hydrochloride inhibits the reaction [Dichlorvos results in increased activity of PARP1 protein] (PMID 24231740)
- Dichlorvos inhibits the reaction [POMC protein modified form results in increased chemical synthesis of Adrenal Cortex Hormones] (PMID 2993719)
- 1-(4-carbamoylpyridinium)-4-(4-hydroxyiminomethylpyridinium)but-2-ene inhibits the reaction [Dichlorvos results in decreased activity of PON1 protein] (PMID 29098328)
- 1-(4-hydroxyiminomethylpyridinium)-3-(carbamoylpyridinium) propane dibromide inhibits the reaction [Dichlorvos results in decreased activity of PON1 protein] (PMID 29098328)
- asoxime chloride inhibits the reaction [Dichlorvos results in decreased activity of PON1 protein] (PMID 29098328)
- Obidoxime Chloride inhibits the reaction [Dichlorvos results in decreased activity of PON1 protein] (PMID 29098328)
- PON1 protein results in decreased susceptibility to Dichlorvos (PMID 20412842)
- pralidoxime inhibits the reaction [Dichlorvos results in decreased activity of PON1 protein] (PMID 29098328)
- Trimedoxime inhibits the reaction [Dichlorvos results in decreased activity of PON1 protein] (PMID 29098328)
- TEMPOL-H inhibits the reaction [Dichlorvos results in increased expression of PRKDC mRNA] (PMID 24369695)
- Atropine inhibits the reaction [Dichlorvos results in increased expression of RELA mRNA] (PMID 39733793)
- Hesperidin inhibits the reaction [Dichlorvos results in increased expression of RELA mRNA] (PMID 39733793)
- [Dichlorvos co-treated with Methylnitrosourea] results in increased expression of SCARB2 protein (PMID 37469457)
- [Dichlorvos co-treated with cyfluthrin co-treated with Xylenes co-treated with Kerosene] results in increased expression of SCGB1A1 protein (PMID 12838427)
- coenzyme Q10 inhibits the reaction [Dichlorvos promotes the reaction [SNCA protein binds to SNCA protein]] (PMID 21843543)
- Dichlorvos promotes the reaction [SNCA protein binds to SNCA protein] (PMID 21843543)
- [mitoquinone results in increased expression of SOD2 protein] which results in decreased susceptibility to Dichlorvos (PMID 21784090)
- N-(oxo-5,6-dihydrophenanthridin-2-yl)-N,N-dimethylacetamide hydrochloride inhibits the reaction [Dichlorvos results in decreased activity of SOD2 protein] (PMID 24231740)
- [Atropine co-treated with Obidoxime Chloride co-treated with Diazepam] inhibits the reaction [Dichlorvos results in increased expression of TAT protein] (PMID 7761789)
- Nimodipine inhibits the reaction [Dichlorvos results in increased activity of TH protein] (PMID 12186780)
- TEMPOL-H inhibits the reaction [Dichlorvos results in increased expression of TP53 mRNA] (PMID 24369695)
- TEMPOL-H inhibits the reaction [Dichlorvos results in increased expression of TP53 protein] (PMID 24369695)

Effects on cell and tissue processes:
- Atropine inhibits the reaction [Dichlorvos results in decreased alkaline phosphatase activity], in Liver (PMID 39733793)
- Atropine inhibits the reaction [Dichlorvos results in increased alkaline phosphatase activity], in Plasma (PMID 39733793)
- Dichlorvos results in decreased alkaline phosphatase activity, in Liver (PMID 39733793)
- Dichlorvos results in increased alkaline phosphatase activity, in Plasma (PMID 39733793)
- Hesperidin inhibits the reaction [Dichlorvos results in decreased alkaline phosphatase activity], in Liver (PMID 39733793)
- Hesperidin inhibits the reaction [Dichlorvos results in increased alkaline phosphatase activity], in Plasma (PMID 39733793)
- caffeic acid phenethyl ester inhibits the reaction [Dichlorvos results in increased apoptotic process], in Liver (PMID 27365043)
- Dichlorvos results in increased apoptotic process, in Liver (PMID 27365043)
- [soybean oil, phospholipid emulsion co-treated with caffeic acid phenethyl ester] inhibits the reaction [Dichlorvos results in increased apoptotic process], in Liver (PMID 27365043)
- Dichlorvos results in decreased ATP biosynthetic process, in PC12 Cells (PMID 24231740)
- N-(oxo-5,6-dihydrophenanthridin-2-yl)-N,N-dimethylacetamide hydrochloride inhibits the reaction [Dichlorvos results in decreased ATP biosynthetic process], in PC12 Cells (PMID 24231740)
- Atropine inhibits the reaction [[Dichlorvos affects calcium ion homeostasis] which results in increased abundance of Calcium], in Liver (PMID 39733793)
- Dichlorvos affects calcium ion homeostasis, in Liver (PMID 39733793)
- [Dichlorvos affects calcium ion homeostasis] which results in increased abundance of Calcium, in Liver (PMID 39733793)
- Hesperidin inhibits the reaction [[Dichlorvos affects calcium ion homeostasis] which results in increased abundance of Calcium], in Liver (PMID 39733793)
- Dichlorvos results in decreased catalase activity, in Liver (PMID 39733793)
- [Dichlorvos results in decreased catalase activity] which results in decreased activity of CAT protein, in Liver (PMID 39733793)
- Hesperidin inhibits the reaction [[Dichlorvos results in decreased catalase activity] which results in decreased activity of CAT protein], in Liver (PMID 39733793)
- Dichlorvos results in increased cell death, in Brain (PMID 24231740)
- Dichlorvos results in decreased cell population proliferation, in PC12 Cells (PMID 24231740)
- N-(oxo-5,6-dihydrophenanthridin-2-yl)-N,N-dimethylacetamide hydrochloride inhibits the reaction [Dichlorvos results in decreased cell population proliferation], in PC12 Cells (PMID 24231740)
- Dichlorvos results in increased cellular response to DNA damage stimulus, in PC12 Cells (PMID 24231740)
- Dichlorvos results in increased cellular response to DNA damage stimulus, in Microglia, Cells, Cultured (PMID 24369695)
- N-(oxo-5,6-dihydrophenanthridin-2-yl)-N,N-dimethylacetamide hydrochloride inhibits the reaction [Dichlorvos results in increased cellular response to DNA damage stimulus], in PC12 Cells (PMID 24231740)
- TEMPOL-H inhibits the reaction [Dichlorvos results in increased cellular response to DNA damage stimulus], in Microglia, Cells, Cultured (PMID 24369695)
- Atropine inhibits the reaction [[Dichlorvos affects chloride ion homeostasis] which results in increased abundance of Chlorides], in Liver (PMID 39733793)
- Dichlorvos affects chloride ion homeostasis, in Liver (PMID 39733793)
- [Dichlorvos affects chloride ion homeostasis] which results in increased abundance of Chlorides, in Liver (PMID 39733793)
- Hesperidin inhibits the reaction [[Dichlorvos affects chloride ion homeostasis] which results in increased abundance of Chlorides], in Liver (PMID 39733793)
- Atropine inhibits the reaction [[Dichlorvos affects cholesterol metabolic process] which results in increased abundance of Cholesterol], in Liver (PMID 39733793)
- Dichlorvos affects cholesterol metabolic process, in Liver (PMID 39733793)
- [Dichlorvos affects cholesterol metabolic process] which results in increased abundance of Cholesterol, in Liver (PMID 39733793)
- Hesperidin inhibits the reaction [[Dichlorvos affects cholesterol metabolic process] which results in increased abundance of Cholesterol], in Liver (PMID 39733793)
- Dichlorvos results in increased detection of oxidative stress, in Brain (PMID 24231740)
- Dichlorvos results in decreased glutathione biosynthetic process, in PC12 Cells (PMID 24231740)
- Dichlorvos results in increased glutathione biosynthetic process, in Erythrocytes (PMID 25895260)
- N-(oxo-5,6-dihydrophenanthridin-2-yl)-N,N-dimethylacetamide hydrochloride inhibits the reaction [Dichlorvos results in decreased glutathione biosynthetic process], in PC12 Cells (PMID 24231740)
- sodium arsenite affects the reaction [Dichlorvos results in increased glutathione biosynthetic process], in Erythrocytes (PMID 25895260)
- Acetylcysteine inhibits the reaction [Dichlorvos results in increased glutathione metabolic process], in Liver, Hepatocytes, Cells, Cultured (PMID 29143438)
- Acetylcysteine inhibits the reaction [[Dichlorvos results in increased glutathione metabolic process] which results in decreased abundance of Glutathione], in Liver, Hepatocytes, Cells, Cultured (PMID 29143438)
- Acetylcysteine inhibits the reaction [[Dichlorvos results in increased glutathione metabolic process] which results in increased abundance of Glutathione Disulfide], in Liver, Hepatocytes, Cells, Cultured (PMID 29143438)
- Atropine inhibits the reaction [[Dichlorvos affects glutathione metabolic process] which results in decreased abundance of Glutathione], in Liver (PMID 39733793)
- coenzyme Q10 inhibits the reaction [Dichlorvos results in increased glutathione metabolic process], in Liver, Hepatocytes, Cells, Cultured (PMID 29143438)
- coenzyme Q10 inhibits the reaction [[Dichlorvos results in increased glutathione metabolic process] which results in decreased abundance of Glutathione], in Liver, Hepatocytes, Cells, Cultured (PMID 29143438)
- coenzyme Q10 inhibits the reaction [[Dichlorvos results in increased glutathione metabolic process] which results in increased abundance of Glutathione Disulfide], in Liver, Hepatocytes, Cells, Cultured (PMID 29143438)
- Dichlorvos affects glutathione metabolic process, in Liver (PMID 39733793)
- [Dichlorvos affects glutathione metabolic process] which results in decreased abundance of Glutathione, in Liver (PMID 39733793)
- Dichlorvos results in increased glutathione metabolic process, in Liver, Hepatocytes, Cells, Cultured (PMID 29143438)
- [Dichlorvos results in increased glutathione metabolic process] which results in decreased abundance of Glutathione, in Liver, Hepatocytes, Cells, Cultured (PMID 29143438)
- [Dichlorvos results in increased glutathione metabolic process] which results in increased abundance of Glutathione Disulfide, in Liver, Hepatocytes, Cells, Cultured (PMID 29143438)
- Hesperidin inhibits the reaction [[Dichlorvos affects glutathione metabolic process] which results in decreased abundance of Glutathione], in Liver (PMID 39733793)
- Dichlorvos results in decreased glutathione peroxidase activity, in Erythrocytes (PMID 25895260)
- Dichlorvos results in decreased glutathione peroxidase activity, in Liver (PMID 39733793)
- [sodium arsenite co-treated with Dichlorvos] results in decreased glutathione peroxidase activity, in Erythrocytes (PMID 25895260)
- [Dichlorvos co-treated with sodium arsenite] results in increased glutathione transferase activity, in Erythrocytes (PMID 25895260)
- Dichlorvos results in decreased helper T cell enhancement of B cell mediated immune response, in Spleen, Lymphocytes (PMID 14631503)
